Reactions with no subsystem in Neotibicen canicularis (part 2 of 2)
Subsystem of Ankrah2018 - The cost of metabolic interactions in symbioses between insects and bacteria with reduced genomes  cicada symbiosis (BioModels MODEL1806250005), a genome-scale metabolic model of Neotibicen canicularis. It holds 352 reactions.

- NADP+ + Isocitrate ⇌ CO2 + NADPH + 2-Oxoglutarate in the neotibicen. isocitrate dehydrogenase (NADP), no gene assigned.
- NAD+ + CoA + 2-Oxoglutarate → CO2 + NADH + Succinyl-CoA in the neotibicen. 2-Oxogluterate dehydrogenase, no gene assigned.
- H+ + Glycine + Succinyl-CoA → CO2 + CoA + 5-Amino-4-oxopentanoate in the neotibicen. 5-aminolevulinate synthase, no gene assigned.
- 2 5-Amino-4-oxopentanoate → H+ + 2 H2O + Porphobilinogen in the neotibicen. porphobilinogen synthase, no gene assigned.
- H2O + 4 Porphobilinogen ⇌ 4 Ammonium + Hydroxymethylbilane in the neotibicen. porphobilinogen deaminase, no gene assigned.
- Hydroxymethylbilane → H2O + Uroporphyrinogen III in the neotibicen. uroporphyrinogen-III synthase, no gene assigned.
- 4 H+ + Uroporphyrinogen III → 4 CO2 + Coproporphyrinogen III in the neotibicen. uroporphyrinogen decarboxylase (uroporphyrinogen III), no gene assigned.
- 2 H+ + O2 + Coproporphyrinogen III → 2 H2O + 2 CO2 + Protoporphyrinogen IX in the neotibicen. coproporphyrinogen oxidase (O2 required), no gene assigned.
- 1.5 O2 + Protoporphyrinogen IX → 3 H2O + Protoporphyrin in the neotibicen. protoporphyrinogen oxidase (aerobic), no gene assigned.
- Fe2+ + Protoporphyrin → 2 H+ + Protoheme in the neotibicen. Ferrochelatase, no gene assigned.
- H2O + Protoheme + Farnesyl diphosphate → Diphosphate + Heme O in the neotibicen. Heme O synthase, no gene assigned.
- H2O + Heme O → 2 H+ + Heme A in the neotibicen. Heme A synthase, no gene assigned.
- 27.1459 H2O + 0.433164 L-Alanine + 0.303281 L-Asparagine + 0.113611 L-Cysteine + 0.429792 L-Glutamate + 0.273522 L-Glutamine + 0.402172 Glycine + 0.295061 L-Proline + 0.45904 L-Serine + 0.220758 L-Tyrosine + 0.144995 L-Histidine + 0.142084 L-Methionine + 5e-05 NAD+ + 5e-05 NADP+ + 5e-05 CoA + 5e-05 Thiamine diphosphate + 0.297692 L-Arginine + 0.340171 L-Isoleucine + 0.53135 L-Leucine + 0.459691 L-Lysine + 0.240669 L-Phenylalanine + 0.351942 L-Threonine + 0.064986 L-Tryptophan + 0.437339 L-Valine + 5e-05 FAD + 0.362878 L-Aspartate + 5e-05 Reduced FMN + 5e-05 NADH + 5e-05 NADPH + 5e-05 5,6,7,8-Tetrahydrofolate + 5e-05 Riboflavin + 27.1459 ATP + 5e-05 Pyridoxal 5-phosphate + 5e-05 Reduced glutathione + 5e-05 Heme O → 27.1459 H+ + 27.1459 Phosphate + 27.1459 ADP in the neotibicen. Biomass objective function, no gene assigned.
- GTP + CoA + Succinate ⇌ Phosphate + GDP + Succinyl-CoA in the neotibicen. succinyl-CoA ligase (GDP-forming), no gene assigned.
- CoA + Succinate + ATP ⇌ Phosphate + ADP + Succinyl-CoA in the neotibicen. succinyl-CoA ligase (ADP-forming), no gene assigned.
- H2O + L-Glutamate + NAD+ → H+ + Ammonium + NADH + 2-Oxoglutarate in the neotibicen. glutamate dehydrogenase, no gene assigned.
- Ammonium + L-Glutamate + ATP → H+ + Phosphate + L-Glutamine + ADP in the neotibicen. glutamine synthetase, no gene assigned.
- H2O + L-Glutamine + L-Aspartate + ATP → H+ + L-Asparagine + L-Glutamate + AMP + Diphosphate in the neotibicen. asparagine synthase (glutamine-hydrolysing), no gene assigned.
- H2O + L-Asparagine → Ammonium + L-Aspartate in the neotibicen. L-asparaginase, no gene assigned.
- O2 + H2O + L-Aspartate → Ammonium + Oxaloacetate + Hydrogen peroxide in the neotibicen. L-aspartate oxidase, no gene assigned.
- GTP + Oxaloacetate → CO2 + Phosphoenolpyruvate + GDP in the neotibicen. phosphoenolpyruvate carboxykinase (GTP), no gene assigned.
- D-Glycerate 2-phosphate ⇌ H2O + Phosphoenolpyruvate in the neotibicen. enolase, no gene assigned.
- H+ + ADP + Phosphoenolpyruvate ⇌ Pyruvate + ATP in the neotibicen. pyruvate kinase, no gene assigned.
- Ammonium + Pyruvate → L-Serine in the neotibicen. threonine ammonia-lyase (serine), no gene assigned.
- L-Serine + 5,6,7,8-Tetrahydrofolate ⇌ H2O + Glycine + 5,10-Methylenetetrahydrofolate in the neotibicen. glycine hydroxymethyltransferase, reversible, no gene assigned.
- Glycine + NAD+ + 5,6,7,8-Tetrahydrofolate ⇌ Ammonium + CO2 + 5,10-Methylenetetrahydrofolate + NADH in the neotibicen. Glycine Cleavage System, no gene assigned.
- NADP+ + 5,10-Methylenetetrahydrofolate ⇌ NADPH + 5,10-Methenyltetrahydrofolate in the neotibicen. methylenetetrahydrofolate dehydrogenase (NADP), no gene assigned.
- H2O + 5,10-Methenyltetrahydrofolate ⇌ H+ + 10-Formyltetrahydrofolate in the neotibicen. methenyltetrahydrofolate cyclohydrolase, no gene assigned.
- H2O + NADP+ + 10-Formyltetrahydrofolate → H+ + CO2 + NADPH + 5,6,7,8-Tetrahydrofolate in the neotibicen. 10-formyltetrahydrofolate:NADP+ oxidoreductase, no gene assigned.
- H+ + NADPH + 7,8-Dihydrofolate ⇌ NADP+ + 5,6,7,8-Tetrahydrofolate in the neotibicen. Dihydrofolate reductase (NADP+), no gene assigned.
- 5,6,7,8-Tetrahydrofolate + Formate + ATP → Phosphate + ADP + 10-Formyltetrahydrofolate in the neotibicen. Formate--tetrahydrofolate ligase, no gene assigned.
- 10-Formyltetrahydrofolate + N1-(5-Phospho-D-ribosyl)glycinamide ⇌ H+ + 5,6,7,8-Tetrahydrofolate + N2-Formyl-N1-(5-phospho-D-ribosyl)glycinamide in the neotibicen. phosphoribosylglycinamide formyltransferase, cytosol, no gene assigned.
- H2O + L-Glutamine + ATP + N2-Formyl-N1-(5-phospho-D-ribosyl)glycinamide → H+ + Phosphate + L-Glutamate + ADP + 2-(Formamido)-N1-(5-phospho-D-ribosyl)acetamidine in the neotibicen. phosphoribosylformylglycinamidine synthase, no gene assigned.
- ATP + 2-(Formamido)-N1-(5-phospho-D-ribosyl)acetamidine → 2 H+ + Phosphate + ADP + 5-amino-1-(5-phospho-D-ribosyl)imidazole in the neotibicen. phosphoribosylformylglycinamidine cyclo-ligase, no gene assigned.
- CO2 + 5-amino-1-(5-phospho-D-ribosyl)imidazole ⇌ H+ + 5-amino-1-(5-phospho-D-ribosyl)imidazole-4-carboxylate in the neotibicen. phosphoribosylaminoimidazole carboxylase, cytosol, no gene assigned.
- L-Aspartate + ATP + 5-amino-1-(5-phospho-D-ribosyl)imidazole-4-carboxylate → H+ + Phosphate + ADP + (S)-2-[5-Amino-1-(5-phospho-D-ribosyl)imidazole-4-carboxamido]succinate in the neotibicen. phosphoribosylaminoimidazolesuccinocarboxamide synthase, cytosol, no gene assigned.
- (S)-2-[5-Amino-1-(5-phospho-D-ribosyl)imidazole-4-carboxamido]succinate ⇌ Fumarate + 5-Amino-1-(5-Phospho-D-ribosyl)imidazole-4-carboxamide in the neotibicen. 1-(5'-Phosphoribosyl)-5-amino-4-(N-succinocarboxamide)-imidazole AMP-lyase, no gene assigned.
- 5-Amino-1-(5-Phospho-D-ribosyl)imidazole-4-carboxamide + 10-Formyltetrahydrofolate ⇌ 5,6,7,8-Tetrahydrofolate + 5-Formamido-1-(5-phospho-D-ribosyl)imidazole-4-carboxamide in the neotibicen. phosphoribosylaminoimidazolecarboxamide formyltransferase, no gene assigned.
- 5-Formamido-1-(5-phospho-D-ribosyl)imidazole-4-carboxamide ⇌ H2O + IMP in the neotibicen. IMP cyclohydrolase, no gene assigned.
- H2O + NAD+ + IMP → H+ + NADH + Xanthosine 5-phosphate in the neotibicen. IMP dehydrogenase, no gene assigned.
- Ammonium + ATP + Xanthosine 5-phosphate → 2 H+ + AMP + Diphosphate + GMP in the neotibicen. GMP synthase, no gene assigned.
- GMP + ATP → ADP + GDP in the neotibicen. Guanylate kinase (GMP:ATP), no gene assigned.
- H2O + L-Glutamine + ATP + Xanthosine 5-phosphate → 2 H+ + L-Glutamate + AMP + Diphosphate + GMP in the neotibicen. GMP synthase (glutamine-hydrolysing), cytosol, no gene assigned.
- L-Glutamate + 3-Phosphohydroxypyruvate → 2-Oxoglutarate + O-Phospho-L-serine in the neotibicen. phosphoserine transaminase, no gene assigned.
- H2O + O-Phospho-L-serine → Phosphate + L-Serine in the neotibicen. phosphoserine phosphatase (L-serine), no gene assigned.
- L-Serine + L-Homocysteine → H2O + L-Cystathionine in the neotibicen. Cystathionine beta synthase, no gene assigned.
- L-Glutamate + ATP + Dihydropteroate → H+ + Phosphate + ADP + 7,8-Dihydrofolate in the neotibicen. dihydrofolate synthase/Folylpolyglutamate synthase, no gene assigned.
- NADP+ + 7,8-Dihydrofolate → H+ + NADPH + Folate in the neotibicen. Folate reductase, no gene assigned.
- 2 H+ + 2 NADPH + Folate → 2 NADP+ + 5,6,7,8-Tetrahydrofolate in the neotibicen. 5,6,7,8-Tetrahydrofolate:NADP+ oxidoreductase, no gene assigned.
- L-Glutamate + ATP + tRNA (Glu) → AMP + Diphosphate + L-Glutamyl-tRNA(Glu) in the neotibicen. Glutamyl-tRNA synthetase, no gene assigned.
- GTP + L-Aspartate + IMP → 2 H+ + Phosphate + GDP + N6-(1,2-Dicarboxyethyl)-AMP in the neotibicen. adenylosuccinate synthase, no gene assigned.
- N6-(1,2-Dicarboxyethyl)-AMP → Fumarate + AMP in the neotibicen. N6-(1,2-dicarboxyethyl)AMP AMP-lyase (fumarate-forming), no gene assigned.
- H2O + Fumarate ⇌ L-Malate in the neotibicen. fumarase, no gene assigned.
- L-Malate + NAD+ ⇌ H+ + Oxaloacetate + NADH in the neotibicen. Malate dehydrogenase, no gene assigned.
- Bicarbonate + Pyruvate + ATP ⇌ H+ + Phosphate + ADP + Oxaloacetate in the neotibicen. Pyruvate carboxylase, no gene assigned.
- H2O + Oxaloacetate + Acetyl-CoA → H+ + CoA + Citrate in the neotibicen. citrate synthase, no gene assigned.
- Citrate ⇌ H2O + cis-Aconitate in the neotibicen. aconitase (half-reaction A, Citrate hydro-lyase), no gene assigned.
- H2O + cis-Aconitate ⇌ Isocitrate in the neotibicen. aconitase (half-reaction B, Isocitrate hydro-lyase), no gene assigned.
- NAD+ + Isocitrate → CO2 + NADH + 2-Oxoglutarate in the neotibicen. isocitrate dehydrogenase (NAD), no gene assigned.
- 5,10-Methylenetetrahydrofolate + dUMP → 7,8-Dihydrofolate + dTMP in the neotibicen. thymidylate synthase, no gene assigned.
- ATP + dTMP ⇌ ADP + dTDP in the neotibicen. dTMP kinase, no gene assigned.
- ATP + dTDP → dTTP + ADP in the neotibicen. Nucleoside-diphosphate kinase (ATP:dTDP), no gene assigned.
- Glycine + ATP + 5-Phospho-beta-D-ribosylamine → H+ + Phosphate + ADP + N1-(5-Phospho-D-ribosyl)glycinamide in the neotibicen. phosphoribosylamine---glycine ligase, no gene assigned.
- NAD+ + CoA + Pyruvate → CO2 + Acetyl-CoA + NADH in the neotibicen. pyruvate dehydrogenase, no gene assigned.
- 2 Acetyl-CoA ⇌ CoA + Acetoacetyl-CoA in the neotibicen. acetyl-CoA C-acetyltransferase, no gene assigned.
- H2O + Acetyl-CoA + Acetoacetyl-CoA ⇌ H+ + CoA + Hydroxymethylglutaryl-CoA in the neotibicen. hydroxymethylglutaryl-coa synthase, no gene assigned.
- 2 H+ + 2 NADPH + Hydroxymethylglutaryl-CoA → 2 NADP+ + CoA + R-Mevalonate in the neotibicen. Hydroxymethylglutaryl CoA reductase (ir), no gene assigned.
- ATP + R-Mevalonate → H+ + ADP + R-5-Phosphomevalonate in the neotibicen. mevalonate kinase (atp), no gene assigned.
- ATP + R-5-Phosphomevalonate ⇌ ADP + R-5-Diphosphomevalonate in the neotibicen. Phosphomevalonate kinase, no gene assigned.
- ATP + R-5-Diphosphomevalonate → CO2 + Phosphate + ADP + Isopentenyl diphosphate in the neotibicen. diphosphomevalonate decarboxylase, no gene assigned.
- Isopentenyl diphosphate + Dimethylallyl diphosphate → Diphosphate + Geranyl diphosphate in the neotibicen. geranyl pyrophosphate synthase, no gene assigned.
- Isopentenyl diphosphate + Geranyl diphosphate → Diphosphate + Farnesyl diphosphate in the neotibicen. farnesyl pyrophosphate synthase, no gene assigned.
- Isopentenyl diphosphate ⇌ Dimethylallyl diphosphate in the neotibicen. isopentenyl-diphosphate D-isomerase, no gene assigned.
- H2O + Pyruvate + ATP → 2 H+ + Phosphate + Phosphoenolpyruvate + AMP in the neotibicen. phosphoenolpyruvate synthase, no gene assigned.
- H+ + Phosphoenolpyruvate + GDP ⇌ GTP + Pyruvate in the neotibicen. pyruvate kinase 3, no gene assigned.
- H+ + Phosphoenolpyruvate + dGDP ⇌ dGTP + Pyruvate in the neotibicen. DGTP:pyruvate 2-O-phosphotransferase, no gene assigned.
- H2O + dGTP → H+ + Diphosphate + dGMP in the neotibicen. Nucleoside triphosphate pyrophosphorylase (dgtp), no gene assigned.
- ATP + dGMP → ADP + dGDP in the neotibicen. Deoxyguanylate kinase (dGMP:ATP), no gene assigned.
- ATP + dGDP → dGTP + ADP in the neotibicen. Nucleoside-diphosphate kinase (ATP:dGDP), no gene assigned.
- H+ + Phosphoenolpyruvate + dADP ⇌ dATP + Pyruvate in the neotibicen. DATP:pyruvate 2-O-phosphotransferase, no gene assigned.
- H+ + L-Aspartate → CO2 + beta-Alanine in the neotibicen. Aspartate 1-decarboxylase, no gene assigned.
- L-Aspartate + Carbamoyl phosphate → H+ + Phosphate + N-Carbamoyl-L-aspartate in the neotibicen. Aspartate carbamoyltransferase, no gene assigned.
- H+ + N-Carbamoyl-L-aspartate ⇌ H2O + (S)-Dihydroorotate in the neotibicen. dihydroorotase, no gene assigned.
- Ubiquinone-9 + (S)-Dihydroorotate → Ubiquinol-9 + Orotate in the neotibicen. dihydoorotic acid dehydrogenase (quinone9), no gene assigned.
- 5-Phospho-alpha-D-ribose 1-diphosphate + Orotate ⇌ Diphosphate + Orotidine 5-phosphate in the neotibicen. Orotate phosphoribosyltransferase, no gene assigned.
- H+ + Orotidine 5-phosphate → CO2 + UMP in the neotibicen. orotidine-5'-phosphate decarboxylase, no gene assigned.
- ATP + UMP ⇌ ADP + UDP in the neotibicen. UMP kinase, no gene assigned.
- H2O + L-Glutamine + Bicarbonate + 2 ATP → 2 H+ + Phosphate + L-Glutamate + 2 ADP + Carbamoyl phosphate in the neotibicen. carbamoyl-phosphate synthase (glutamine-hydrolysing), no gene assigned.
- H2O + L-Glutamine + ATP + Deamino-NAD+ → H+ + L-Glutamate + NAD+ + AMP + Diphosphate in the neotibicen. deamido-NAD+:L-glutamine amido-ligase (AMP-forming), no gene assigned.
- H2O + L-Glutamine + 5-Phospho-alpha-D-ribose 1-diphosphate → L-Glutamate + Diphosphate + 5-Phospho-beta-D-ribosylamine in the neotibicen. 5-phosphoribosylamine:diphosphate phospho-alpha-D-ribosyltransferase (glutamate-amidating), no gene assigned.
- H2O + L-Glutamine + UTP + ATP → 2 H+ + Phosphate + L-Glutamate + CTP + ADP in the neotibicen. CTP synthase (glutamine), no gene assigned.
- ATP + CDP ⇌ CTP + ADP in the neotibicen. Nucleoside-diphosphate kinase (ATP:CDP), no gene assigned.
- H+ + Ornithine → CO2 + Putrescine in the neotibicen. Ornithine Decarboxylase, no gene assigned.
- L-Cysteine + IscS sulfur acceptor protein → L-Alanine + IscS with bound sulfur in the neotibicen. ISC Cysteine desulfuration, no gene assigned.
- 2 Fe2+ + FADH2 + 2 IscS with bound sulfur + IscU scaffold protein → 6 H+ + FAD + 2 IscS sulfur acceptor protein + IscU with bound [2Fe-2S] cluster in the neotibicen. ISC [2Fe-2S] Synthesis, no gene assigned.
- 2 Fe2+ + FADH2 + 2 IscS with bound sulfur + IscU with bound [2Fe-2S] cluster → 6 H+ + FAD + 2 IscS sulfur acceptor protein + IscU with two bound [2Fe-2S] clusters in the neotibicen. ISC [2Fe-2S] Synthesis II, no gene assigned.
- 2 H+ + FADH2 + IscU with two bound [2Fe-2S] clusters → FAD + IscU with bound [4Fe-4S] cluster in the neotibicen. ISC [4Fe-4S] Reduction, no gene assigned.
- 4 H+ + IscU with bound [4Fe-4S] cluster → IscU scaffold protein + [4Fe-4S] iron-sulfur cluster in the neotibicen. ISC [4Fe-4S] Transfer, no gene assigned.
- IscS with bound sulfur + IscU scaffold protein + [2Fe-1S] desulfurated iron-sulfur cluster → 4 H+ + IscS sulfur acceptor protein + IscU with bound [2Fe-2S] cluster in the neotibicen. ISC [2Fe-2S] regeneration, no gene assigned.
- 4 H+ + IscU with bound [2Fe-2S] cluster → IscU scaffold protein + [2Fe-2S] iron-sulfur cluster in the neotibicen. ISC [2Fe-2S] Transfer, no gene assigned.
- O2 + H2O + Pyridoxamine ⇌ Ammonium + Hydrogen peroxide + Pyridoxal in the neotibicen. Pyridoxamine:oxygen oxidoreductase (deaminating), no gene assigned.
- O2 + Pyridoxine ⇌ Hydrogen peroxide + Pyridoxal in the neotibicen. Pyridoxine:oxygen oxidoreductase (deaminating), no gene assigned.
- ATP + Pyridoxal → H+ + ADP + Pyridoxal 5-phosphate in the neotibicen. pyridoxal kinase, no gene assigned.
- ATP + Pyridoxamine → H+ + ADP + Pyridoxamine 5-phosphate in the neotibicen. ATP:pyridoxal 5'-phosphotransferase, no gene assigned.
- O2 + H2O + Pyridoxamine 5-phosphate → Ammonium + Hydrogen peroxide + Pyridoxal 5-phosphate in the neotibicen. pyridoxamine 5'-phosphate oxidase, no gene assigned.
- ATP + Pyridoxine → H+ + ADP + Pyridoxine 5-phosphate in the neotibicen. ATP:pyridoxine 5'-phosphotransferase, no gene assigned.
- O2 + Pyridoxine 5-phosphate → Hydrogen peroxide + Pyridoxal 5-phosphate in the neotibicen. pyridoxine 5'-phosphate oxidase, no gene assigned.
- H2O + GTP → H+ + Formate + 2-Amino-4-hydroxy-6-(erythro-1,2,3-trihydroxypropyl)dihydropteridine triphosphate in the neotibicen. GTP cyclohydrolase I, no gene assigned.
- 3 H2O + 2-Amino-4-hydroxy-6-(erythro-1,2,3-trihydroxypropyl)dihydropteridine triphosphate ⇌ 2 H+ + 3 Phosphate + Dihydroneopterin in the neotibicen. Alkaline phosphatase Dihydroneopterin, no gene assigned.
- 2-Amino-4-hydroxy-6-(erythro-1,2,3-trihydroxypropyl)dihydropteridine triphosphate → Inorganic triphosphate + 6-Pyruvoyltetrahydropterin in the neotibicen. 6-pyruvoyltetrahydropterin synthase, no gene assigned.
- 2 H+ + 2 NADPH + 6-Pyruvoyltetrahydropterin → 2 NADP+ + Tetrahydrobiopterin in the neotibicen. sepiapterin reductase, no gene assigned.
- O2 + L-Phenylalanine + Tetrahydrobiopterin → H2O + L-Tyrosine + 6,7-Dihydrobiopterin in the neotibicen. L-Phenylalanine,tetrahydrobiopterin:oxygen oxidoreductase (4-hydroxylating), no gene assigned.
- NAD+ + Tetrahydrobiopterin → H+ + NADH + 6,7-Dihydrobiopterin in the neotibicen. 5,6,7,8-tetrahydrobiopterin:NAD+ oxidoreductase, no gene assigned.
- NADP+ + Tetrahydrobiopterin → H+ + NADPH + 6,7-Dihydrobiopterin in the neotibicen. 5,6,7,8-tetrahydrobiopterin:NADP+ oxidoreductase, no gene assigned.
- ATP + (R)-Pantothenate → H+ + ADP + D-4-Phosphopantothenate in the neotibicen. pantothenate kinase, no gene assigned.
- Riboflavin + ATP → H+ + ADP + FMN in the neotibicen. riboflavin kinase, no gene assigned.
- H+ + FMN + ATP → FAD + Diphosphate in the neotibicen. FMN adenylyltransferase, no gene assigned.
- H+ + NADPH + FMN → NADP+ + Reduced FMN in the neotibicen. FMN reductase, no gene assigned.
- H2O + Nicotinamide D-ribonucleotide → Phosphate + N-Ribosylnicotinamide in the neotibicen. nicotinamide ribonucleotide phosphohydrolase, no gene assigned.
- H+ + ATP + Nicotinamide D-ribonucleotide ⇌ NAD+ + Diphosphate in the neotibicen. nicotinamide-nucleotide adenylyltransferase, no gene assigned.
- NAD+ + ATP → H+ + ADP + NADP+ in the neotibicen. NAD kinase, no gene assigned.
- NAD+ + NADPH ⇌ NADP+ + NADH in the neotibicen. NADPH:NAD+ oxidoreductase, no gene assigned.
- H+ + FAD + NADPH ⇌ FADH2 + NADP+ in the neotibicen. FAD reductase, no gene assigned.
- H+ + FAD + NADH → FADH2 + NAD+ in the neotibicen. FAD reductase, no gene assigned.
- FADH2 + 2 Fe3+ → 2 H+ + 2 Fe2+ + FAD in the neotibicen. Fe(III) reduction, no gene assigned.
- H+ + NADH + Riboflavin → NAD+ + Reduced riboflavin in the neotibicen. flavin reductase (NAD), no gene assigned.
- H+ + NADPH + Riboflavin → NADP+ + Reduced riboflavin in the neotibicen. flavin reductase, no gene assigned.
- ATP + D-Glucose → H+ + ADP + D-Glucose 6-phosphate in the neotibicen. Glucokinase/hexokinase, no gene assigned.
- D-Glucose 6-phosphate ⇌ D-Glucose 1-phosphate in the neotibicen. phosphoglucomutase, no gene assigned.
- D-Glucose 6-phosphate ⇌ D-Fructose 6-phosphate in the neotibicen. glucose-6-phosphate isomerase, no gene assigned.
- D-Fructose 6-phosphate + ATP → H+ + ADP + D-Fructose 1,6-bisphosphate in the neotibicen. phosphofructokinase, no gene assigned.
- H2O + D-Fructose 1,6-bisphosphate → Phosphate + D-Fructose 6-phosphate in the neotibicen. fructose-bisphosphatase, no gene assigned.
- Glyceraldehyde 3-phosphate + Sedoheptulose 7-phosphate ⇌ D-Fructose 6-phosphate + D-Erythrose 4-phosphate in the neotibicen. transaldolase, no gene assigned.
- D-Xylulose 5-phosphate + D-Erythrose 4-phosphate ⇌ D-Fructose 6-phosphate + Glyceraldehyde 3-phosphate in the neotibicen. transketolase, no gene assigned.
- D-Fructose 1,6-bisphosphate ⇌ Dihydroxyacetone phosphate + Glyceraldehyde 3-phosphate in the neotibicen. fructose-bisphosphate aldolase, no gene assigned.
- Dihydroxyacetone phosphate ⇌ Glyceraldehyde 3-phosphate in the neotibicen. triose-phosphate isomerase, no gene assigned.
- Phosphate + NAD+ + Glyceraldehyde 3-phosphate ⇌ H+ + 3-Phospho-D-glyceroyl phosphate + NADH in the neotibicen. glyceraldehyde-3-phosphate dehydrogenase, no gene assigned.
- ADP + 3-Phospho-D-glyceroyl phosphate ⇌ ATP + 3-Phospho-D-glycerate in the neotibicen. phosphoglycerate kinase, no gene assigned.
- NAD+ + 3-Phospho-D-glycerate → H+ + NADH + 3-Phosphohydroxypyruvate in the neotibicen. phosphoglycerate dehydrogenase, no gene assigned.
- 3-Phospho-D-glycerate ⇌ D-Glycerate 2-phosphate in the neotibicen. phosphoglycerate mutase, no gene assigned.
- D-Xylulose 5-phosphate + alpha-D-Ribose 5-phosphate ⇌ Glyceraldehyde 3-phosphate + Sedoheptulose 7-phosphate in the neotibicen. transketolase, no gene assigned.
- NADP+ + D-Glucose 6-phosphate → H+ + NADPH + 6-phospho-D-glucono-1,5-lactone in the neotibicen. glucose-6-phosphate-1-dehydrogenase, no gene assigned.
- H2O + 6-phospho-D-glucono-1,5-lactone → H+ + 6-Phospho-D-gluconate in the neotibicen. 6-phosphogluconolactonase, no gene assigned.
- NADP+ + 6-Phospho-D-gluconate → CO2 + D-Ribulose 5-phosphate + NADPH in the neotibicen. phosphogluconate dehydrogenase, no gene assigned.
- D-Ribulose 5-phosphate ⇌ D-Xylulose 5-phosphate in the neotibicen. ribulose 5-phosphate 3-epimerase, no gene assigned.
- D-Ribulose 5-phosphate ⇌ alpha-D-Ribose 5-phosphate in the neotibicen. ribose-5-phosphate isomerase, no gene assigned.
- alpha-D-Ribose 5-phosphate + ATP → H+ + AMP + 5-Phospho-alpha-D-ribose 1-diphosphate in the neotibicen. ribose-phosphate diphosphokinase, no gene assigned.
- H2O + Nicotinate + ATP + 5-Phospho-alpha-D-ribose 1-diphosphate ⇌ Phosphate + ADP + Diphosphate + Nicotinate D-ribonucleotide in the neotibicen. Nicotinate phosphoribosyltransferase, no gene assigned.
- H2O + Nicotinate D-ribonucleotide → Phosphate + Nicotinate D-ribonucleoside in the neotibicen. nicotinate D-ribonucleotide phosphohydrolase, no gene assigned.
- H+ + Nicotinate D-ribonucleotide + ATP ⇌ Diphosphate + Deamino-NAD+ in the neotibicen. ATP:nicotinamide-nucleotide adenylyltransferase, no gene assigned.
- 5-Phospho-alpha-D-ribose 1-diphosphate + Adenine → AMP + Diphosphate in the neotibicen. adenine phosphoribosyltransferase, no gene assigned.
- alpha-D-Ribose 1-phosphate ⇌ alpha-D-Ribose 5-phosphate in the neotibicen. phosphopentomutase, no gene assigned.
- CoA + Acetate + ATP → AMP + Diphosphate + Acetyl-CoA in the neotibicen. Acetyl-CoA synthetase, no gene assigned.
- Succinate + Ubiquinone-9 → Fumarate + Ubiquinol-9 in the neotibicen. succinate dehydrogenase (irreversible), no gene assigned.
- H+ + NADH + Ubiquinone-9 → NAD+ + Ubiquinol-9 in the neotibicen. NADH dehydrogenase (ubiquinone-9 ) Complex I, no gene assigned.
- H2O + Diphosphate → H+ + 2 Phosphate in the neotibicen. inorganic diphosphatase, no gene assigned.
- AMP + ATP → 2 ADP in the neotibicen. ATP:AMP phosphotransferase, no gene assigned.
- ATP + dAMP ⇌ ADP + dADP in the neotibicen. ATP:dAMP phosphotransferase, no gene assigned.
- ATP + dADP → dATP + ADP in the neotibicen. Nucleoside-diphosphate kinase (ATP:dADP), no gene assigned.
- ATP + GDP → GTP + ADP in the neotibicen. Nucleoside-diphosphate kinase (ATP:GDP), no gene assigned.
- H+ + H2O + AMP → Ammonium + IMP in the neotibicen. Adenosine monophosphate deaminase, no gene assigned.
- H2O + GDP → H+ + Phosphate + GMP in the neotibicen. Nucleoside diphosphatase GDP, no gene assigned.
- ATP + CMP → ADP + CDP in the neotibicen. Cytidylate kinase (CMP), no gene assigned.
- H2O + Oxidized thioredoxin + dCDP ⇌ Reduced thioredoxin + CDP in the neotibicen. Ribonucleoside-diphosphate reductase (CDP), no gene assigned.
- GDP + Reduced thioredoxin → H2O + Oxidized thioredoxin + dGDP in the neotibicen. Ribonucleoside-diphosphate reductase (GDP), no gene assigned.
- H2O + Oxidized thioredoxin + dUDP ⇌ Reduced thioredoxin + UDP in the neotibicen. Ribonucleoside-diphosphate reductase (UDP), no gene assigned.
- ADP + Reduced thioredoxin → H2O + Oxidized thioredoxin + dADP in the neotibicen. Ribonucleoside-diphosphate reductase (ADP), no gene assigned.
- H+ + NADPH + Oxidized thioredoxin → NADP+ + Reduced thioredoxin in the neotibicen. Thioredoxin reductase (NADPH), no gene assigned.
- ATP + dCMP → ADP + dCDP in the neotibicen. Cytidylate kinase (dCMP), no gene assigned.
- ATP + dCDP → dCTP + ADP in the neotibicen. Nucleoside-diphosphate kinase (ATP:dCDP), no gene assigned.
- ATP + UDP → UTP + ADP in the neotibicen. Nucleoside-diphosphate kinase (ATP:UDP), no gene assigned.
- Ammonium + UTP + ATP → 2 H+ + Phosphate + CTP + ADP in the neotibicen. CTP synthase NH3, no gene assigned.
- H+ + H2O + dCMP → Ammonium + dUMP in the neotibicen. dCMP aminohydrolase, no gene assigned.
- ATP + dUMP ⇌ ADP + dUDP in the neotibicen. Uridylate kinase (dUMP), no gene assigned.
- ATP + dUDP ⇌ ADP + dUTP in the neotibicen. Nucleoside-diphosphate kinase (ATP:dUDP), no gene assigned.
- H2O + dUTP ⇌ H+ + Diphosphate + dUMP in the neotibicen. dUTP nucleotidohydrolase, no gene assigned.
- H2O + UDP → H+ + Phosphate + UMP in the neotibicen. Nucleoside diphosphatase UDP, no gene assigned.
- H2O + GTP → H+ + Diphosphate + GMP in the neotibicen. Nucleoside triphosphate pyrophosphorylase (gtp), no gene assigned.
- 2 Hydrogen peroxide ⇌ O2 + 2 H2O in the neotibicen. catalase, no gene assigned.
- H2O + CO2 ⇌ H+ + Bicarbonate in the neotibicen. HCO3 equilibration reaction, no gene assigned.
- 3-Phosphoadenylyl sulfate + Reduced thioredoxin → 2 H+ + Adenosine 3,5-bisphosphate + Sulfite + Oxidized thioredoxin in the hodgkinia. phosphoadenylyl-sulfate reductase (thioredoxin), no gene assigned.
- 5 H+ + 3 NADPH + Sulfite → 3 H2O + 3 NADP+ + Hydrogen sulfide in the hodgkinia. sulfite reductase (NADPH2), no gene assigned.
- H+ + NADPH + Oxidized thioredoxin → NADP+ + Reduced thioredoxin in the hodgkinia. thioredoxin reductase (NADPH), no gene assigned.
- L-Proline + FAD → H+ + FADH2 + 1-Pyrroline-5-carboxylate in the neotibicen. Proline dehydrogenase, no gene assigned.
- 2 H2O + NAD+ + 1-Pyrroline-5-carboxylate → H+ + L-Glutamate + NADH in the neotibicen. 1-pyrroline-5-carboxylate dehydrogenase, no gene assigned.
- 2 H+ + NADH + 1-Pyrroline-5-carboxylate ⇌ L-Proline + NAD+ in the neotibicen. pyrroline-5-carboxylate reductase (nadh), no gene assigned.
- H2O + L-Methionine + ATP → Phosphate + S-Adenosyl-L-methionine + Diphosphate in the neotibicen. methionine adenosyltransferase, no gene assigned.
- S-Adenosyl-L-methionine + L-Homocysteine → H+ + L-Methionine + S-Adenosyl-L-homocysteine in the neotibicen. homocysteine S-methyltransferase, no gene assigned.
- H2O + S-Adenosyl-L-homocysteine → L-Homocysteine + Adenosine in the neotibicen. adenosylhomocysteinase, no gene assigned.
- ATP + Adenosine ⇌ H+ + ADP + AMP in the neotibicen. adenosine kinase, no gene assigned.